Phosphinothricin (cpd03024) in ModelSEED biochemistry

formula C5H11NO4P, charge -1, mass 180.0; SMILES CP(=O)([O-])CCC([NH3+])C(=O)[O-]; InChIKey IAJOBQBIJHVGMQ-UHFFFAOYSA-M

Synonyms: 2-Amino-4-(hydroxymethylphosphinyl)butanoic acid; 2-ammonio-4-(methylphosphinato)butanoate; 2-azaniumyl-4-(methylphosphinato)butanoate; Glufosinate

KEGG C05042; ChEBI 58882

Formed in:
- H2O + N-Acetylphinothricin <=> Acetate + Phosphinothricin (rxn14310)
Consumed in:
- Acetyl-CoA + Phosphinothricin <=> CoA + H+ + N-Acetylphinothricin (rxn14279, EC 2.3.1.183)
- Acetyl-CoA + Phosphinothricin <=> CoA + H+ + N-acetylphosphinothricin (rxn48766)